Caption: A simplified representation of the alternative propionate oxidation pathway proposed for Cloacimonadota (from AD systems), highlighting its potential links to nitrogen metabolism and PGA production (A). Missing steps (MS) compared to the typical mmc pathway (B). Genes and reaction steps overrepresented in AD-associated Cloacimonadota genomes, compared to those from aquatic habitats, are highlighted in orange. Dashed lines indicate hypothetically energy coupled reactions. MT abundances of genes involved in different pathway steps (C). Corresponding proteins identified in the MP analysis are indicated with the letter “MP”. Additional details can be found in Supplementary dataset 3, Tables S11–S14. MMD—methylmalonyl-CoA decarboxylase, KOR—2-oxoglutarate: ferredoxin oxidoreductase, POR—pyruvate ferredoxin oxidoreductase, RNF—Rhodobacter nitrogen fixation, [FeFe] A3 H2ase—hydrogenase of group A3, DIET—direct interspecies electron transfer
Paper: Phylum-wide propionate degradation and its potential connection to poly-gamma-glutamate biosynthesis in Candidatus Cloacimonadota phylum. Magdalena Calusinska, et al. ISME J. 2026 Jan;20(1). PMC13082233, F3
Pathway figure: Simplified representation of the alternative propionate oxidation pathway proposed for Cloacimonadota (from AD systems), highlighting its potential links to nitrogen metabolism and PGA production (A)
